A biochemical reaction

Equation
2-Hydroxyethanesulfonate <=> Acetaldehyde + Sulfite

Compounds
* Acetaldehyde (C00084, C2H4O)
* Sulfite (C00094, H2SO3)
* 2-Hydroxyethanesulfonate (C05123, C2H6O4S)

Pathways
* Taurine and hypotaurine metabolism (map00430)
* Metabolic pathways (map01100)

The reaction described above: isethionate sulfite-lyase
KEGG reaction R12763

Enzymes
* isethionate sulfite-lyase (EC 4.4.1.38)

Orthologs
* isethionate sulfite-lyase (islA, K25261)
* isethionate sulfite-lyase activating enzyme (islB, K25262)

Cross-references
* RHEA: 60455
